MNXR202470: reaction in the MetaNetX namespace

Reaction: 5-hydroxy-3-methylfuran-2(5H)-one (MNXM1150866) + orobanchol ABC-rings (MNXM1379446) = orobanchol (MNXM1379445) + H2O (WATER)
Mass and charge balanced.
Compounds:
- 5-hydroxy-3-methylfuran-2(5H)-one (MNXM1150866; chebi:195253), C5H6O3, charge 0, SMILES CC1=CC(O)OC1=O
- orobanchol ABC-rings (MNXM1379446; chebi:195257), C14H18O4, charge 0, SMILES CC1(C)CCCC2=C1[C@@H]1OC(=O)/C(=C/O)[C@@H]1[C@H]2O
- orobanchol (MNXM1379445; chebi:195254), C19H22O6, charge 0, SMILES CC1=C[C@H](O/C=C2/C(=O)O[C@H]3C4=C(CCCC4(C)C)[C@H](O)[C@@H]23)OC1=O
- H2O (WATER; mnx:WATER), H2O, charge 0, SMILES [H]O[H]

The same reaction in each source database:
- Rhea 76515: orobanchol + H2O = orobanchol ABC-rings + 5-hydroxy-3-methylfuran-2(5H)-one
